Organism: Francisella philomiragia subsp. philomiragia (strain ATCC 25017 / CCUG 19701 / FSC 153 / O#319-036)

Sub-pathway: malonyl-CoA from acetyl-CoA
Step 1 of 1: Acetyl-coenzyme A carboxylase carboxyl transferase subunit alpha, gene accA (Fphi_1134), UniProt B0TXA0, EC 2.1.3.15
  N(6)-carboxybiotinyl-L-lysyl-[protein] + acetyl-CoA = N(6)-biotinyl-L-lysyl-[protein] + malonyl-CoA [RHEA:54728]
  Location: Cytoplasm
  Function: Component of the acetyl coenzyme A carboxylase (ACC) complex. First, biotin carboxylase catalyzes the carboxylation of biotin on its carrier protein (BCCP) and then the CO(2) group is transferred by the carboxyltransferase to acetyl-CoA to form malonyl-CoA.
  Evidence for the pathway: by sequence model

Pathway: malonyl-CoA biosynthesis (lipid metabolism) in Francisella philomiragia subsp. philomiragia (strain ATCC 25017 / CCUG 19701 / FSC 153 / O#319-036).
